# 9,10-epoxy-18-hydroxystearate hydrolase
KEGG reaction R09464

[Equation]
9,10-Epoxy-18-hydroxystearate + H2O <=> 9,10,18-Trihydroxystearate

[Compounds]
- H2O (C00001, H2O)
- 9,10-Epoxy-18-hydroxystearate (C19620, C18H34O4)
- 9,10,18-Trihydroxystearate (C19621, C18H36O5)

[Substrate-product pairs]
- 9,10-Epoxy-18-hydroxystearate / 9,10,18-Trihydroxystearate (RC01757)

[Pathways]
- Cutin, suberine and wax biosynthesis (map00073)

[Enzymes]
- (EC 3.3.2.-)

[Comment]
- fatty acid epoxide hydrolase
